PNRC1 (proline-rich nuclear receptor coactivator 1)
Signalling relations curated in SPIKE. Organism: Homo sapiens.

Interacts with: RARA (Y2H) [PMID 17641689]